LINC01201 (Homo sapiens): relations recorded in Comparative Toxicogenomics Database

LINC01201 is affected by silicon dioxide [PMID 34973136].